Reaction: 7,8-dihydro-7-hydroxy-8S-glutathionylbenzo[a]pyrene + H2O = H(+) + benzo[a]pyrene-cis-7,8-dihydrodiol + glutathione
Mass and charge balanced.
Compounds:
- 7,8-dihydro-7-hydroxy-8S-glutathionylbenzo[a]pyrene (MNXM1101199; chebi:34479), C30H29N3O7S, charge 0, SMILES N[C@@H](CCC(=O)N[C@@H](CSC1C=CC2=C(C=C3C=CC4=CC=CC5=CC=C2C3=C45)C1O)C(=O)NCC(=O)O)C(=O)O
- H2O (WATER; mnx:WATER), H2O, charge 0, SMILES [H]O[H]
- H(+) (MNXM1; mnx:PROTON), H, charge 1, SMILES [H+]
- benzo[a]pyrene-cis-7,8-dihydrodiol (MNXM4477; chebi:81626), C20H14O2, charge 0, SMILES O[C@@H]1C2=C(C=C[C@@H]1O)C1=CC=C3C=CC=C4C=CC(=C2)C1=C43
- glutathione (MNXM490899; chebi:57925), C10H16N3O6S, charge -1, SMILES [NH3+][C@@H](CCC(=O)N[C@@H](CS)C(=O)NCC(=O)[O-])C(=O)[O-]

The same reaction in each source database:
- KEGG: Benzo[a]pyrene-7,8-dihydrodiol + Glutathione <=> 7,8-Dihydro-7-hydroxy-8-S-glutathionyl-benzo[a]pyrene + H2O
- ModelSEED: GSH + Benzo[a]pyrene-7,8-diol = H2O + 7,8-Dihydro-7-hydroxy-8-S-glutathionyl-benzo[a]pyrene
- ModelSEED: GSH + Benzo[a]pyrene-cis-7,8-dihydrodiol = H2O + 7,8-Dihydro-7-hydroxy-8-S-glutathionyl-benzo[a]pyrene
- VMH: h + Reduced glutathione + Benzo[A]Pyrene-7,8-Diol => Water + 7,8-Dihydro-7-Hydroxy-8-S-Glutathionyl-Benzo[A]Pyrene

Names: 7,8-dihydro-7-hydroxy-8-S-glutathionyl-benzo[a]pyrene hydrolase; Benzo[a]pyrene-7,8-diol:glutathione R-transferase; R07084; glutathione transferase
EC numbers: 2.5.1.18 (glutathione transferase)
Source identifiers: KEGG R07084, ModelSEED rxn04887, ModelSEED rxn15652, VMH HMR_6998
MetaNetX MNXR110792
